Maple Syrup Urine Disease
Source: PathBank, through Pathway Commons. Organism: Homo sapiens.
Genes (30): ABAT, ACAA2, ACAD8, ACADM, ACADS, ACADSB, ACAT1, ALDH2, ALDH6A1, AOX1, AUH, BCAT1, BCKDHA, BCKDHB, DBT, DLD, ECHS1, HIBADH, HIBCH, HMGCL, HMGCS2, HSD17B10, IVD, MCCC1, MCCC2, MCEE, MMUT, OXCT1, PCCA, PCCB
Small molecules (47): (2S,3S)-3-hydroxy-2-methylbutanoyl-CoA; (3S)-3-hydroxy-3-methylglutaryl-CoA; (R)-methylmalonyl-CoA; (S)-3-aminoisobutyric acid; (S)-3-hydroxyisobutyric acid; (S)-3-hydroxyisobutyryl-CoA; (S)-methylmalonaldehydic acid; (S)-methylmalonyl-CoA; 2-methyl-1-hydroxypropylthiamine diphosphate; 2-methylacetoacetyl-CoA; 2-methylbutanoyl-CoA; 2-methylcrotonoyl-CoA; 2-oxoglutaric acid; 3-Methyl-1-hydroxybutyl-ThPP; 3-hydroxyisovaleryl-CoA; 3-methyl-2-oxobutanoic acid; 3-methyl-2-oxovaleric acid; 3-methylbut-2-enoyl-CoA; 4-methyl-2-oxopentanoic acid; Coenzyme A; L-glutamic acid; L-isoleucine; L-leucine; L-valine; NAD(+); NADH; S(8)-(2-methylbutanoyl)dihydrolipoamide; S(8)-(2-methylpropanoyl)dihydrolipoamide; S(8)-(3-methylbutanoyl)dihydrolipoamide; acetoacetic acid; acetoacetyl-CoA; acetyl-CoA; dihydrolipoamide; hydrogen peroxide; hydrogencarbonate; hydron; isobutyryl-CoA; isovaleryl-CoA; lipoamide; methacrylyl-CoA; methylmalonic acid; propionyl-CoA; succinic acid; succinyl-CoA; thiamine(1+) diphosphate; trans-3-methylglutaconyl-CoA; water
Pathway Commons derived these pairs by rule from the database's reactions. Any PMIDs belong to those reactions, and may not test the pair.

Relations between its molecules:
- ABAT catalyses a step that precedes the step catalysed by ALDH2, AOX1; ALDH6A1 [PMID 1527093, 6418146, 10947204, 11238307, 15304357].
- ACAA2 catalyses a step that precedes the step catalysed by ACAT1 [PMID 676035, 3709573, 4721607, 7649996, 7775433, 7923814 and 14 more]; ALDH6A1 [PMID 1527093, 4721607, 6418146, 7649996, 7775433, 7923814 and 11 more]; DBT [PMID 1429740, 2188967, 2914958, 4721607, 7649996, 7775433 and 15 more]; HMGCS2 [PMID 7649996, 7775433, 7893153, 7923814, 9469587, 9568246 and 10 more]; PCCA, PCCB [PMID 3460076, 8188292, 9469587, 9819701, 10407780].
- ACAD8 catalyses a step that precedes the step catalysed by ACADM, ACADS, ACADSB; ECHS1 [PMID 2565344, 3035565, 7558027, 7698750, 8276399, 8824301 and 8 more].
- ACADM catalyses a step that precedes the step catalysed by ACAD8, ACADSB [PMID 1047780, 2565344, 3035565, 7698750, 8276399, 8973539 and 10 more]; ACADS [PMID 1047780, 2565344, 3035565, 7698750, 8276399, 8973539 and 9 more]; ECHS1 [PMID 1047780, 2565344, 3035565, 3597357, 7558027, 7698750 and 19 more]; IVD [PMID 1047780, 8973539, 9214289, 9469587, 9819701, 10407780 and 1 more].
- ACADS catalyses a step that precedes the step catalysed by ACAD8, ACADSB [PMID 2565344, 3035565, 7698750, 8276399, 12359132, 12359260 and 1 more]; ACADM [PMID 2565344, 3035565, 7698750, 8276399, 12359132, 12359260 and 3 more]; ECHS1 [PMID 2565344, 3035565, 3597357, 7558027, 7698750, 8276399 and 9 more]; IVD.
- ACADSB catalyses a step that precedes the step catalysed by ACAD8 [PMID 1047780, 2565344, 3035565, 7698750, 8276399, 8973539 and 8 more]; ACADM [PMID 1047780, 1730577, 1912723, 2565344, 3035565, 7318031 and 14 more]; ACADS [PMID 1047780, 2565344, 3035565, 7698750, 8276399, 8973539 and 9 more]; ECHS1 [PMID 1047780, 1730577, 1912723, 1988037, 2112956, 2565344 and 21 more]; IVD [PMID 1047780, 8973539, 9214289, 9469587, 9819701, 10407780 and 1 more].
- ACAT1 catalyses a step that precedes the step catalysed by ACAA2 [PMID 676035, 3597357, 3709573, 4062874, 4721607, 7649996 and 17 more]; ALDH2; ALDH6A1 [PMID 676035, 1527093, 6418146, 10947204, 17371050, 20167786 and 1 more]; BCKDHA, DBT [PMID 676035, 1429740, 2188967, 2365818, 2914958, 3718468 and 8 more]; BCKDHB [PMID 676035, 1429740, 2188967, 2365818, 2699399, 2914958 and 10 more]; DLD [PMID 676035, 1429740, 1542694, 2188967, 2365818, 2914958 and 19 more]; HMGCS2 [PMID 676035, 3709573, 5725512, 7893153, 11479731, 17371050]; OXCT1 [PMID 10964512, 11756565].
- ALDH6A1 catalyses a step that precedes the step catalysed by ACADM [PMID 1527093, 2565344, 3035565, 7698750, 8276399, 10947204 and 3 more]; ACAT1 [PMID 676035, 1527093, 6418146, 10947204, 17371050]; HMGCS2 [PMID 1527093, 6418146, 7893153, 10947204]; MCCC1, MCCC2 [PMID 10947204, 11170888]; PCCA, PCCB [PMID 1527093, 3460076, 6765947, 8188292, 8434582, 10947204 and 2 more].
- AUH catalyses a step that precedes the step catalysed by HMGCL [PMID 3082934, 8027038, 11129331, 11738050, 12434311].
- BCAT1 catalyses a step that precedes the step catalysed by BCKDHA, BCKDHB [PMID 2365818, 6933702, 9621512].
- BCKDHA catalyses a step that precedes the step catalysed by BCKDHB [PMID 1429740, 2699399, 2914958, 9665099]; PCCA, PCCB [PMID 3718468, 8434582].
- BCKDHB catalyses a step that precedes the step catalysed by BCKDHA; PCCA, PCCB [PMID 3718468, 8434582].
- DBT catalyses a step that precedes the step catalysed by ACAD8 [PMID 1429740, 2365818, 2914958, 11013134]; ACADM [PMID 1429740, 2914958, 11013134]; ACADSB [PMID 1429740, 2914958, 9621512, 11013134]; ACADS, DLD; IVD [PMID 1429740, 2365818, 2914958, 7640268, 9214289]; PCCA, PCCB [PMID 3718468, 8434582].
- DLD catalyses a step that precedes the step catalysed by BCKDHA, HSD17B10; BCKDHB [PMID 1429740, 2699399, 2914958, 9665099, 15355973]; HMGCS2 [PMID 3174635, 7893153, 9045657, 11479731, 12372595, 16049940 and 1 more]; PCCA, PCCB [PMID 3718468, 8434582].
- ECHS1 catalyses a step that precedes the step catalysed by ABAT; ACADM [PMID 1047780, 2565344, 3035565, 7698750, 7923814, 8188708 and 15 more]; ALDH2 [PMID 12654921, 20195903, 20490924]; ALDH6A1 [PMID 1527093, 6418146, 8188708, 10947204, 11580916]; AOX1 [PMID 4452359, 6137188, 7567999, 7834997, 8962082, 11750882]; HIBCH [PMID 8824301, 13457352, 26251176]; HMGCS2 [PMID 7893153, 20195903, 20490924]; HSD17B10 [PMID 1121275, 4452359, 6137188, 7558027, 7567999, 7649996 and 26 more].
- HIBADH catalyses a step that precedes the step catalysed by ABAT [PMID 7527207, 16466957]; ALDH2, AOX1; ALDH6A1 [PMID 1527093, 7527207, 10947204, 13416257, 16466957].
- HIBCH catalyses a step that precedes the step catalysed by ACAA2 [PMID 13457352, 18371312]; ACAT1 [PMID 3709573, 5725512, 8824301, 13457352, 17371050]; ALDH2, ECHS1; ALDH6A1 [PMID 1527093, 8824301, 10947204, 13457352]; BCKDHA, BCKDHB, DBT [PMID 2188967, 2365818, 3718468, 7918575, 8824301, 9621512 and 4 more]; DLD [PMID 2188967, 2365818, 3174635, 3718468, 7918575, 8076640 and 12 more]; HIBADH [PMID 8824301, 13416257, 13457352, 16466957].
- HMGCL catalyses a step that precedes the step catalysed by ACAA2 [PMID 4721607, 7649996, 7775433, 7923814, 8241273, 8440722 and 10 more]; ACAT1 [PMID 676035, 8027038, 8440722, 11129331, 17371050, 20167786 and 1 more]; HMGCS2 [PMID 7893153, 8027038, 8440722, 11129331, 11479731]; OXCT1 [PMID 6016620, 8027038, 8440722, 8751852, 10964512, 11129331 and 1 more].
- HMGCS2 catalyses a step that precedes the step catalysed by ACAA2 [PMID 7649996, 7775433, 7893153, 7923814, 9469587, 9568246 and 10 more]; ACADSB, ALDH2; ACAT1 [PMID 676035, 3709573, 5725512, 7893153, 11479731, 17371050]; ALDH6A1 [PMID 1527093, 6418146, 7893153, 10947204, 11479731]; BCKDHA, DBT [PMID 1429740, 2188967, 2365818, 2914958, 3718468, 7893153 and 6 more]; BCKDHB [PMID 1429740, 2188967, 2365818, 2699399, 2914958, 3718468 and 8 more]; DLD [PMID 1429740, 1542694, 2188967, 2365818, 2914958, 3174635 and 17 more]; HMGCL [PMID 7893153, 8027038, 8440722, 11129331, 11479731].
- HSD17B10 catalyses a step that precedes the step catalysed by ACAA2 [PMID 7567999, 7649996, 7775433, 7846063, 7923814, 7946524 and 15 more]; ALDH2, DLD; HMGCS2 [PMID 7893153, 17143551, 17143552].
- IVD catalyses a step that precedes the step catalysed by ACADM, ACADS, ACADSB.
- MCEE catalyses a step that precedes the step catalysed by MMUT [PMID 1346616, 1670635, 1970180, 1977311, 2567699, 7909321 and 13 more].
- MMUT catalyses a step that precedes the step catalysed by OXCT1 [PMID 1346616, 2567699, 6016620, 8751852, 8990001, 10964512 and 7 more].
- OXCT1 catalyses a step that precedes the step catalysed by ACAA2 [PMID 18371312]; ACAT1 [PMID 3709573, 6016620, 8751852, 10964512, 11756565, 17371050]; HMGCS2 [PMID 6016620, 7893153, 8751852, 10964512, 11479731, 11756565].
- Each of PCCA, PCCB catalyses a step that precedes the step catalysed by MCEE [PMID 3460076, 6765947, 8188292, 8434582, 11481338, 13752080 and 2 more].
- Coenzyme A is consumed under control of ACAA2, ALDH6A1, DBT.
- acetoacetic acid is consumed under control of OXCT1 [PMID 8751852, 11756565].
- acetoacetyl-CoA is consumed under control of HMGCS2.
- acetyl-CoA is consumed under control of ACAT1, HMGCS2.
- water is consumed under control of ALDH2, ALDH6A1, HMGCS2.
- succinyl-CoA is consumed under control of OXCT1.
- (2S,3S)-3-hydroxy-2-methylbutanoyl-CoA is consumed under control of HSD17B10 [PMID 12696021, 15342248].
- (R)-methylmalonyl-CoA is consumed under control of MMUT [PMID 1670635, 1970180, 1977311, 2567699, 7909321, 8990001 and 10 more].
- (S)-methylmalonyl-CoA is consumed under control of MCEE [PMID 11481338, 13934211].
- (3S)-3-hydroxy-3-methylglutaryl-CoA is consumed under control of HMGCL [PMID 8440722, 11111079, 11129331].
- 2-methylacetoacetyl-CoA is consumed under control of ACAA2, HSD17B10.
- 2-methylbutanoyl-CoA is consumed under control of ACADM, ACADS, ACADSB.
- 2-methylcrotonoyl-CoA is consumed under control of ACADM, ECHS1.
- isobutyryl-CoA is consumed under control of ACAD8, ACADM, ACADS, ACADSB.
- 3-methylbut-2-enoyl-CoA is consumed under control of ACADM, MCCC1, MCCC2.
- isovaleryl-CoA is consumed under control of ACADM, IVD.
- trans-3-methylglutaconyl-CoA is consumed under control of AUH [PMID 3082934, 11738050, 12434311].
- propionyl-CoA is consumed under control of PCCA, PCCB [PMID 6765947, 13752080, 16023992].
- Each of L-leucine, L-valine, L-isoleucine is consumed under control of BCAT1 [PMID 6933702, 9165094].
- NAD(+) is consumed under control of ALDH2, ALDH6A1, DLD.
- Each of L-glutamic acid, (S)-3-aminoisobutyric acid is consumed under control of ABAT.
- Each of 3-methyl-2-oxobutanoic acid, lipoamide, 3-methyl-2-oxovaleric acid, 4-methyl-2-oxopentanoic acid, 2-methyl-1-hydroxypropylthiamine diphosphate, 3-Methyl-1-hydroxybutyl-ThPP, thiamine(1+) diphosphate is consumed under control of BCKDHA, BCKDHB.
- hydrogencarbonate is consumed under control of MCCC1, MCCC2 [PMID 7059658, 7356336, 11170888, 11181649, 11406611, 16023992]; PCCA, PCCB [PMID 3460076, 8188292, 8434582].
- Each of S(8)-(2-methylpropanoyl)dihydrolipoamide, S(8)-(3-methylbutanoyl)dihydrolipoamide, S(8)-(2-methylbutanoyl)dihydrolipoamide is consumed under control of DBT.
- dihydrolipoamide is consumed under control of DLD [PMID 15355973].
- methacrylyl-CoA is consumed under control of ACADM; ECHS1 [PMID 9073515, 26251176].
- (S)-methylmalonaldehydic acid is consumed under control of ABAT, ALDH2, ALDH6A1, AOX1.
- (S)-3-hydroxyisobutyryl-CoA is consumed under control of HIBCH [PMID 8824301].
- 3-hydroxyisovaleryl-CoA is consumed under control of ECHS1.
- 2-oxoglutaric acid is consumed under control of ABAT, BCAT1.
- (S)-3-hydroxyisobutyric acid is consumed under control of ECHS1, HIBADH.
- Coenzyme A is used to produce 2-methylbutanoyl-CoA, NADH, acetyl-CoA, dihydrolipoamide, hydrogencarbonate, isobutyryl-CoA, isovaleryl-CoA, propionyl-CoA.
- Each of acetoacetic acid, succinyl-CoA is used to produce acetoacetyl-CoA, succinic acid.
- acetoacetyl-CoA is used to produce (3S)-3-hydroxy-3-methylglutaryl-CoA, Coenzyme A.
- acetyl-CoA is used to produce (3S)-3-hydroxy-3-methylglutaryl-CoA, Coenzyme A, acetoacetyl-CoA.
- water is used to produce (3S)-3-hydroxy-3-methylglutaryl-CoA, Coenzyme A, NADH, methylmalonic acid, propionyl-CoA; hydrogencarbonate [PMID 7011879, 7574487, 7672338, 10677517, 10938543, 11101628 and 10 more].
- (2S,3S)-3-hydroxy-2-methylbutanoyl-CoA is used to produce 2-methylacetoacetyl-CoA [PMID 12696021, 15342248].
- (R)-methylmalonyl-CoA is used to produce succinyl-CoA.
- (S)-methylmalonyl-CoA is used to produce (R)-methylmalonyl-CoA [PMID 11481338, 13934211].
- (3S)-3-hydroxy-3-methylglutaryl-CoA is used to produce acetoacetic acid [PMID 8440722]; acetyl-CoA.
- 2-methylacetoacetyl-CoA is used to produce acetyl-CoA; (2S,3S)-3-hydroxy-2-methylbutanoyl-CoA [PMID 12696021, 15342248]; propionyl-CoA [PMID 17371050].
- 2-methylbutanoyl-CoA is used to produce 2-methylcrotonoyl-CoA.
- 2-methylcrotonoyl-CoA is used to produce (2S,3S)-3-hydroxy-2-methylbutanoyl-CoA, 2-methylbutanoyl-CoA.
- isobutyryl-CoA is used to produce methacrylyl-CoA.
- 3-methylbut-2-enoyl-CoA is used to produce isovaleryl-CoA, trans-3-methylglutaconyl-CoA.
- Each of isovaleryl-CoA, 3-hydroxyisovaleryl-CoA is used to produce 3-methylbut-2-enoyl-CoA.
- trans-3-methylglutaconyl-CoA is used to produce (3S)-3-hydroxy-3-methylglutaryl-CoA.
- propionyl-CoA is used to produce (S)-methylmalonyl-CoA [PMID 6765947, 13752080, 16023992].
- L-leucine is used to produce 4-methyl-2-oxopentanoic acid, L-glutamic acid.
- NAD(+) is used to produce NADH, hydrogencarbonate, hydron, lipoamide, methylmalonic acid, propionyl-CoA.
- L-glutamic acid is used to produce (S)-3-aminoisobutyric acid, 2-oxoglutaric acid.
- L-valine is used to produce 3-methyl-2-oxobutanoic acid, L-glutamic acid.
- Each of 3-methyl-2-oxobutanoic acid, 3-methyl-2-oxovaleric acid is used to produce 2-methyl-1-hydroxypropylthiamine diphosphate.
- L-isoleucine is used to produce 3-methyl-2-oxovaleric acid, L-glutamic acid.
- lipoamide is used to produce S(8)-(2-methylbutanoyl)dihydrolipoamide, S(8)-(2-methylpropanoyl)dihydrolipoamide, S(8)-(3-methylbutanoyl)dihydrolipoamide [PMID 11839747, 12387880, 15576032]; thiamine(1+) diphosphate.
- hydrogencarbonate is used to produce (S)-methylmalonyl-CoA; trans-3-methylglutaconyl-CoA [PMID 7356336, 11181649, 11406611, 16023992].
- S(8)-(2-methylpropanoyl)dihydrolipoamide is used to produce isobutyryl-CoA; dihydrolipoamide [PMID 1429740, 1943690, 2699399, 7963542, 9665099, 10966480].
- dihydrolipoamide is used to produce NADH, hydron; lipoamide [PMID 15355973].
- S(8)-(3-methylbutanoyl)dihydrolipoamide is used to produce isovaleryl-CoA; dihydrolipoamide [PMID 1943690].
- methacrylyl-CoA is used to produce isobutyryl-CoA; (S)-3-hydroxyisobutyryl-CoA [PMID 9073515, 26251176].
- (S)-methylmalonaldehydic acid is used to produce (S)-3-aminoisobutyric acid, 2-oxoglutaric acid, NADH, hydrogen peroxide, hydrogencarbonate, methylmalonic acid, propionyl-CoA.
- (S)-3-hydroxyisobutyryl-CoA is used to produce (S)-3-hydroxyisobutyric acid, Coenzyme A.
- S(8)-(2-methylbutanoyl)dihydrolipoamide is used to produce 2-methylbutanoyl-CoA; dihydrolipoamide [PMID 1943690].
- methylmalonic acid is used to produce (R)-methylmalonyl-CoA.
- 2-oxoglutaric acid is used to produce (S)-methylmalonaldehydic acid, 3-methyl-2-oxobutanoic acid, 3-methyl-2-oxovaleric acid, 4-methyl-2-oxopentanoic acid, L-glutamic acid.
- (S)-3-aminoisobutyric acid is used to produce (S)-methylmalonaldehydic acid, L-glutamic acid.
- (S)-3-hydroxyisobutyric acid is used to produce (S)-methylmalonaldehydic acid.
- 4-methyl-2-oxopentanoic acid is used to produce 3-Methyl-1-hydroxybutyl-ThPP.
- 2-methyl-1-hydroxypropylthiamine diphosphate is used to produce S(8)-(2-methylbutanoyl)dihydrolipoamide, S(8)-(2-methylpropanoyl)dihydrolipoamide, thiamine(1+) diphosphate.
- 3-Methyl-1-hydroxybutyl-ThPP is used to produce S(8)-(3-methylbutanoyl)dihydrolipoamide, thiamine(1+) diphosphate.
- thiamine(1+) diphosphate is used to produce 2-methyl-1-hydroxypropylthiamine diphosphate, 3-Methyl-1-hydroxybutyl-ThPP.
- ABAT controls production of (S)-3-aminoisobutyric acid, (S)-methylmalonaldehydic acid, 2-oxoglutaric acid, L-glutamic acid.
- ACAA2 controls production of acetyl-CoA, propionyl-CoA.
- ACAD8 controls production of methacrylyl-CoA [PMID 9889013, 11013134, 12359132, 14752098].
- ACADM controls production of 2-methylbutanoyl-CoA, 2-methylcrotonoyl-CoA, 3-methylbut-2-enoyl-CoA, isobutyryl-CoA, isovaleryl-CoA; methacrylyl-CoA [PMID 11013134].
- ACADS controls production of 2-methylcrotonoyl-CoA, methacrylyl-CoA.
- ACADSB controls production of 2-methylcrotonoyl-CoA [PMID 10832746, 11013134]; methacrylyl-CoA.
- ACAT1 controls production of Coenzyme A, acetoacetyl-CoA.
- ALDH2 controls production of NADH, methylmalonic acid.
- ALDH6A1 controls production of propionyl-CoA [PMID 1527093, 10947204]; NADH; hydrogencarbonate [PMID 10947204].
- AOX1 controls production of hydrogen peroxide [PMID 43154, 6380540, 11050152, 11306106, 14709625, 22279051]; methylmalonic acid.
- AUH controls production of (3S)-3-hydroxy-3-methylglutaryl-CoA [PMID 3082934, 12434311].
- BCAT1 controls production of 3-methyl-2-oxovaleric acid, 4-methyl-2-oxopentanoic acid, L-glutamic acid; 3-methyl-2-oxobutanoic acid [PMID 16141215].
- BCKDHA controls production of 2-methyl-1-hydroxypropylthiamine diphosphate, 3-Methyl-1-hydroxybutyl-ThPP, S(8)-(2-methylbutanoyl)dihydrolipoamide, S(8)-(2-methylpropanoyl)dihydrolipoamide, S(8)-(3-methylbutanoyl)dihydrolipoamide, thiamine(1+) diphosphate.
- BCKDHB controls production of S(8)-(2-methylpropanoyl)dihydrolipoamide [PMID 2699399, 9665099]; 2-methyl-1-hydroxypropylthiamine diphosphate, 3-Methyl-1-hydroxybutyl-ThPP, S(8)-(2-methylbutanoyl)dihydrolipoamide, S(8)-(3-methylbutanoyl)dihydrolipoamide, thiamine(1+) diphosphate.
- DBT controls production of 2-methylbutanoyl-CoA, dihydrolipoamide, isobutyryl-CoA, isovaleryl-CoA.
- DLD controls production of NADH, hydron; lipoamide [PMID 15355973].
- ECHS1 controls production of (2S,3S)-3-hydroxy-2-methylbutanoyl-CoA, (S)-methylmalonaldehydic acid, 3-methylbut-2-enoyl-CoA; (S)-3-hydroxyisobutyryl-CoA [PMID 9073515, 26251176].
- HIBADH controls production of (S)-methylmalonaldehydic acid.
- HIBCH controls production of (S)-3-hydroxyisobutyric acid, Coenzyme A.
- HMGCL controls production of acetoacetic acid [PMID 8440722]; acetyl-CoA.
- HMGCS2 controls production of Coenzyme A; (3S)-3-hydroxy-3-methylglutaryl-CoA [PMID 1358203, 7893153, 11479731].
- HSD17B10 controls production of (2S,3S)-3-hydroxy-2-methylbutanoyl-CoA; 2-methylacetoacetyl-CoA [PMID 12696021, 15342248].
- IVD controls production of 3-methylbut-2-enoyl-CoA.
- Each of MCCC1, MCCC2 controls production of trans-3-methylglutaconyl-CoA [PMID 7356336, 11170888, 11181649, 11406611, 16023992].
- MCEE controls production of (R)-methylmalonyl-CoA [PMID 11481338, 13934211].
- MMUT controls production of succinyl-CoA.
- OXCT1 controls production of acetoacetyl-CoA, succinic acid.
- Each of PCCA, PCCB controls production of (S)-methylmalonyl-CoA [PMID 6765947, 13752080, 16023992].
- Coenzyme A reacts with (S)-methylmalonaldehydic acid, 2-methylacetoacetyl-CoA, NAD(+), S(8)-(2-methylbutanoyl)dihydrolipoamide, S(8)-(2-methylpropanoyl)dihydrolipoamide, S(8)-(3-methylbutanoyl)dihydrolipoamide, water.
- acetoacetic acid reacts with succinyl-CoA.
- acetoacetyl-CoA reacts with acetyl-CoA, water.
- acetyl-CoA reacts with water.
- water reacts with (S)-methylmalonaldehydic acid, NAD(+).
- Each of 3-methylbut-2-enoyl-CoA, propionyl-CoA reacts with hydrogencarbonate.
- Each of L-leucine, L-valine, L-isoleucine reacts with 2-oxoglutaric acid.
- NAD(+) reacts with (S)-methylmalonaldehydic acid, dihydrolipoamide.
- L-glutamic acid reacts with (S)-methylmalonaldehydic acid.
- Each of 3-methyl-2-oxobutanoic acid, 3-methyl-2-oxovaleric acid, 4-methyl-2-oxopentanoic acid reacts with thiamine(1+) diphosphate.
- lipoamide reacts with 2-methyl-1-hydroxypropylthiamine diphosphate, 3-Methyl-1-hydroxybutyl-ThPP.
- 2-oxoglutaric acid reacts with (S)-3-aminoisobutyric acid.
- 2-methyl-1-hydroxypropylthiamine diphosphate reacts with 3-Methyl-1-hydroxybutyl-ThPP.
- Found in complexes with one another: BCKDHA, BCKDHB [PMID 3593587, 10745006, 14681455, 17329260].